# TEK
Type: protein
Organism: Homo sapiens
Identifier: Q02763
Protein name: Angiopoietin-1 receptor

Curated causal relations that act on it:
- ANGPT1 (Angiopoietin-1) up-regulates TEK by binding.
  Evidence (PMID 9204896; Homo sapiens): Angiopoietin-1 (ang1) is an angiogenic factor that signals through the endothelial cell-specific tie2 receptor tyrosine kinase.
- ANGPT2 (Angiopoietin-2) up-regulates TEK by binding.
  Evidence (PMID 9723709; Homo sapiens): Angiopoietin-1 and -2, bound to tek with similar affinities, and angiopoietin-1 effectively induced tek phosphorylation in hematopoietic cells. Angiopoietin-2 also induced a low level of tek phosphorylation and weakened the phosphorylation induced by angiopoietin-1
- ANGPT4 (Angiopoietin-4) up-regulates TEK by binding.
  Evidence (PMID 15284220; Homo sapiens, uveal melanoma cell, lung): In experiments with human endothelial cell lines, ang3 was identified as an antagonist of tie2 and ang4 was identified as an agonist of tie2.
- ANGPTL1 (Angiopoietin-related protein 1) up-regulates TEK by binding.
  Evidence (PMID 15284220; Homo sapiens): In experiments with human endothelial cell lines, ang3 was identified as an antagonist of tie2 and ang4 was identified as an agonist of tie2.
  Evidence (PMID 10051567; Homo sapiens): Ang3 and ang4 are agonists of tie2, but mouse ang3 has strong activity only on endothelial cells of its own species.
- TEK (Angiopoietin-1 receptor) up-regulates the activity of TEK by phosphorylation at Tyr1048 (GMTCAELyEKLPQGY), Tyr1102 (MLEERKTyVNTTLYE), Tyr1108 (TYVNTTLyEKFTYAG), Tyr992 (LSRGQEVyVKKTMGR).
  Evidence (PMID 11513602; in vitro): Isoelectric focusing electrophoresis and mass spectrometric analysis of a tie2 autophosphorylation time course showed that tyr992 on the putative activation loop was phosphorylated first followed by tyr1108 in the c-terminal tail autophosphorylation of tie2 to produce ptie2 resulted in a 100-fold increase in kcat and a 460-fold increase in kcat/km.
  Evidence (PMID 12082108; Mus musculus, NIH-3T3 cell): Recently, insights into Tie2 activation were provided by a solution of the Tie2 crystal structure (12). This structural analysis revealed several novel features, including two potential autoinhibitory mechanismsIn the unphosphorylated state, the hydroxyl groups of two important tyrosine residues, Tyr1101 and Tyr1112 (murine residue numbers), are hydrogen-bonded to surrounding residues, which may stabilize the C tail in this inhibitory conformationDeletion of the Tie2 C Tail Enhances Autophosphorylation and Kinase Activity in VitroDeletion of the C tail dramatically enhanced Tie2 autophosphorylation, despite the removal of Tyr1112, which was previously shown to be an important autophosphorylation site
  Evidence (PMID 20973951; Homo sapiens, endothelial cell): This phosphorylation requires a kinase competent Tie2 as well as intact tyrosines 1100 and 1106 (Y1100 and Y1106) on the receptor. This suggests that Y1100 and Y1106 on Tie2 play a role in Grb14 mediated signal transduction downstream of this receptor.
- MECOM (Histone-lysine N-methyltransferase MECOM) increases the expression of TEK by transcriptional regulation.
  Evidence (PMID 15889140; Mus musculus, embryonic cell line): We finally observed that the forced expression of Evi1 induced GATA-2 expression in a hematopoietic cell line, EML C1, along with GATA-1, Ang-1, Ang-2 and Tie2
- 4-[4-(6-methoxy-2-naphthalenyl)-2-(4-methylsulfinylphenyl)-1H-imidazol-5-yl]pyridine (chemical) down-regulates TEK by chemical inhibition.
  Evidence (Other; Homo sapiens; Selleck)
- N-[[3-fluoro-4-[[2-(1-methyl-4-imidazolyl)-7-thieno[3,2-b]pyridinyl]oxy]anilino]-sulfanylidenemethyl]-2-phenylacetamide (chemical) down-regulates TEK by chemical inhibition.
  Evidence (Other; Homo sapiens; Selleck)
- regorafenib (chemical) down-regulates the activity of TEK by chemical inhibition.
  Evidence (PMID 24756792; Homo sapiens): In biochemical in vitro or cell-based assays, Regorafenib or its major human active metabolites M-2 and M-5 inhibited the activity of RET,VEGFR 1-3, KIT, PDGFR-alpha, PDGFR-beta, FGFR1, FGFR2, TIE2, DDR2, TrkA, Eph2A, RAF-1, BRAF, BRAFV600E, SAPK2, PTK5, and Abl at concentrations that can be achieved clinically.
- PTPRB (Receptor-type tyrosine-protein phosphatase beta) down-regulates the activity of TEK by dephosphorylation.
  Evidence (PMID 34417472; Homo sapiens): Simultaneous inhibition of Tie2 cleavage and VE-PTP synergistically enhances Tie2 activation by up to 10-fold (Fig. 7A). Tie2 activation is also importantly regulated by vascular endothelial protein tyrosine phosphatase (VE-PTP), which dephosphorylates Tie2 to inhibit its vascular stabilizing effects . Tie2 activation is also importantly regulated by vascular endothelial protein tyrosine phosphatase (VE-PTP), which dephosphorylates Tie2 to inhibit its vascular stabilizing effects.
- TEK (Angiopoietin-1 receptor) down-regulates the activity of TEK by phosphorylation at Tyr897 (GACEHRGyLYLAIEY).
  Evidence (PMID 11080633; in vitro): The Tie2 nucleotide binding loop is in an inhibitory conformation, which is not seen in other kinase structures, while its activation loop adopts an activated-like conformation in the absence of phosphorylation. Tyr-897, located in the N-terminal domain, may negatively regulate the activity of Tie2 by preventing dimerization of the kinase domains or by recruiting phosphatases when it is phosphorylated.